Gut-liver axis modulation of Panax notoginseng saponins in nonalcoholic fatty liver disease
Gut-liver axis modulation of Panax notoginseng saponins in nonalcoholic fatty liver disease. Yu Xu, et al. Hepatol Int. 2021 Apr;15(2):350-365. PMC8144126, F9

PNS modulated gut-liver axis in NAFLD via interference with LPS-induced TLR 4 and AMPKα signalling pathway. PNS improved the gut intestinal barrier at multi-pathways including enhancement of intestinal tight junction permeability and inhibition of TLR-4 inflammatory response. These resulted in decreased translocation of microbial production (SCFAs) from gut to liver through the portal circulation. In addition to decreased levels of FFAs, the AMPKα signalling pathway was activated, and fatty acid oxidation was promoted by PPARα, CPT-1 and ACOX, as well as lipogenesis was reduced via ACC, FASS and SREBP-1C. PNS blocked LPS induced-CD14-TLR-4 activation in liver where inhibited the production of TNFα and IL-6, further improved hepatic fibrosis via α-SMA and Collagen I/IV

Text mining of the figure suggests these Homo sapiens genes: MYD88, TLR4, CD14, TG, PPARA
